Organism: Lepisosteus oculatus (Spotted gar)

Member: Cytochrome c oxidase subunit 1, gene mt-co1, UniProt P29647, EC 7.1.1.9
  4 Fe(II)-[cytochrome c] + O2 + 8 H(+)(in) => 4 Fe(III)-[cytochrome c] + 2 H2O + 4 H(+)(out) [RHEA:11436]
  Cofactors: heme, Cu cation
  Location: Mitochondrion inner membrane; Multi-pass membrane protein
  Function: Component of the cytochrome c oxidase, the last enzyme in the mitochondrial electron transport chain which drives oxidative phosphorylation. The respiratory chain contains 3 multisubunit complexes succinate dehydrogenase (complex II, CII), ubiquinol-cytochrome c oxidoreductase (cytochrome b-c1 complex, complex III, CIII) and cytochrome c oxidase (complex IV, CIV), that cooperate to transfer electrons derived from NADH and succinate to molecular oxygen, creating an electrochemical gradient over the inner membrane that drives transmembrane transport and the ATP synthase. Cytochrome c oxidase is the component of the respiratory chain that catalyzes the reduction of oxygen to water. Electrons originating from reduced cytochrome c in the intermembrane space (IMS) are transferred via the dinuclear copper A center (CU(A)) of subunit 2 and heme A of subunit 1 to the active site in subunit 1, a binuclear center (BNC) formed by heme A3 and copper B (CU(B)). The BNC reduces molecular oxygen to 2 water molecules using 4 electrons from cytochrome c in the IMS and 4 protons from the mitochondrial matrix.
  Evidence for the pathway: by similarity

Pathway: oxidative phosphorylation (energy metabolism) in Lepisosteus oculatus (Spotted gar).
